Proanthocyanidins
Oryctolagus cuniculus, Comparative Toxicogenomics Database, MeSH D044945

Proanthocyanidins results in decreased activity of protein:
- ACE (PMID 16390204)
